Regulon: S15 regulon
Species: Jannaschia sp. CCS1
Database: RegPrecise 3
Biological process: Ribosome biogenesis
Regulator family: RF00114
Regulog: S15 - Rhodobacterales
Regulator type: RNA regulatory element
Size: 1 genes in 1 operons
Method: comparative genomics reconstruction; positions are relative to the first gene's start codon

Regulated operons:
- rpsO. Element: TGGGCCTTGCTGGAC... at -60 (score 14.1). Genes: rpsO (Jann_4030): SSU ribosomal protein S15p (S13e).
